Model of translational repression of Nodal pathway components
Keeping a lid on nodal: transcriptional and translational repression of nodal signalling. Karuna Sampath, et al. Open Biol. 2016 Jan;6(1):150200. PMC4736825, F4

Model of translational repression of Nodal pathway components. (a) In early zebrafish embryos, Ybx1 represses squint/nodal translation by binding to the translation pre-initiation complex proteins and the squint DLE (solid blue box). Squint/Nodal translation is activated from late blastula stages by unknown factors. (b) In vegetal cells of frog embryos, Bic-C represses xCR1 translation by binding to the translation pre-initiation complex proteins and the xCR1 TCE (solid green box). In animal cap cells, xCR1 translation is activated in the absence of Bic-C. (c) miRNA-378a-5p (black comb) binds to the 3′-UTR (solid red box) of human Nodal RNA and unknown factors (?) to repress Nodal translation in the human placenta. In the absence of miRNA-378a-5p, nodal translation is activated.

Automatic matches of the figure's words to Homo sapiens gene names (unchecked): YBX1, NODAL, XCR1, ELF3
